Curated chemical-gene interactions, Comparative Toxicogenomics Database (part 4 of 50)
Organism: Mus musculus

- 3-(3-pyridinyl)-1-(4-pyridinyl)-2-propen-1-one inhibits the reaction [the compound results in increased cleavage of CASP3 protein] (PMID 30776389)
- 6-chloro-2,3,4,9-tetrahydro-1H-carbazole-1-carboxamide inhibits the reaction [catalpol inhibits the reaction [the compound results in increased cleavage of CASP3 protein]] (PMID 37436358)
- baicalein inhibits the reaction [[the compound co-treated with Galactosamine] results in increased expression of CASP3 protein modified form] (PMID 20850421)
- benzyloxycarbonyl-valyl-alanyl-aspartyl-fluoromethane inhibits the reaction [[triptolide co-treated with the compound] results in increased expression of CASP3 protein modified form] (PMID 30633930)
- Biliverdine inhibits the reaction [[the compound co-treated with Galactosamine] results in increased activity of CASP3 protein] (PMID 15486963)
- catalpol inhibits the reaction [the compound results in increased cleavage of CASP3 protein] (PMID 37436358)
- [CCR5 gene mutant form results in increased susceptibility to the compound] which results in increased cleavage of CASP3 protein (PMID 26055553)
- cobaltiprotoporphyrin inhibits the reaction [[the compound co-treated with Galactosamine] results in increased activity of CASP3 protein] (PMID 14512878)
- Cyclosporine inhibits the reaction [[the compound co-treated with IFNG protein] results in increased activity of CASP3 protein] (PMID 10205001)
- epigallocatechin gallate inhibits the reaction [the compound results in increased cleavage of CASP3 protein] (PMID 36056792)
- EPO protein inhibits the reaction [the compound results in increased cleavage of CASP3 protein] (PMID 24561306)
- [Galactosamine co-treated with the compound] results in increased activity of CASP3 protein (PMID 17602819, 21146893)
- [Galactosamine co-treated with the compound] results in increased cleavage of and results in increased activity of CASP3 protein (PMID 20558151)
- [[Galactosamine co-treated with the compound] results in increased cleavage of and results in increased activity of CASP3 protein] which results in increased cleavage of PARP1 protein (PMID 20558151)
- [Galactosamine co-treated with the compound] results in increased expression of CASP3 protein modified form (PMID 20558151)
- gentiopicroside inhibits the reaction [[Galactosamine co-treated with the compound] results in increased cleavage of and results in increased activity of CASP3 protein] (PMID 20558151)
- gentiopicroside inhibits the reaction [[[Galactosamine co-treated with the compound] results in increased cleavage of and results in increased activity of CASP3 protein] which results in increased cleavage of PARP1 protein] (PMID 20558151)
- gentiopicroside inhibits the reaction [[Galactosamine co-treated with the compound] results in increased expression of CASP3 protein modified form] (PMID 20558151)
- ginsenoside Re inhibits the reaction [the compound results in increased activity of CASP3 protein] (PMID 23102375)
- liensinine inhibits the reaction [the compound results in increased cleavage of CASP3 protein] (PMID 38692452)
- [the compound co-treated with Galactosamine] results in increased activity of CASP3 protein (PMID 14512878, 15486963, 32453893)
- [the compound co-treated with Galactosamine] results in increased expression of CASP3 protein modified form (PMID 20850421)
- [the compound co-treated with IFNG protein] results in increased activity of CASP3 protein (PMID 10205001)
- [the compound co-treated with Scutellaria baicalensis extract] results in increased cleavage of and results in increased activity of CASP3 protein (PMID 21299906)
- [the compound co-treated with Simvastatin] results in increased activity of CASP3 protein (PMID 16325779)
- Melatonin inhibits the reaction [[Galactosamine co-treated with the compound] results in increased activity of CASP3 protein] (PMID 17602819)
- [Methylene Chloride co-treated with Biliverdine] inhibits the reaction [[the compound co-treated with Galactosamine] results in increased activity of CASP3 protein] (PMID 15486963)
- Methylene Chloride inhibits the reaction [[the compound co-treated with Galactosamine] results in increased activity of CASP3 protein] (PMID 15486963)
- MIR141 inhibits the reaction [the compound results in increased cleavage of CASP3 protein] (PMID 34289745)
- MIR483 mRNA promotes the reaction [the compound results in increased activity of CASP3 protein] (PMID 32062619)
- ML-265 inhibits the reaction [the compound results in increased cleavage of CASP3 protein] (PMID 38218310)
- notoginsenoside R1 inhibits the reaction [the compound results in increased activity of CASP3 protein] (PMID 23170834)
- notoginsenoside R1 inhibits the reaction [the compound results in increased expression of CASP3 protein modified form] (PMID 23170834)
- PF-543 inhibits the reaction [the compound results in increased cleavage of CASP3 protein] (PMID 38218310)
- PIAS1 protein inhibits the reaction [MIR483 mRNA promotes the reaction [the compound results in increased activity of CASP3 protein]] (PMID 32062619)
- S-allylcysteine inhibits the reaction [[the compound co-treated with Galactosamine] results in increased activity of CASP3 protein] (PMID 32453893)
- sesamol inhibits the reaction [the compound results in increased activity of CASP3 protein] (PMID 30261164)
- Silymarin inhibits the reaction [[the compound co-treated with Galactosamine] results in increased expression of CASP3 protein modified form] (PMID 20850421)
- Tacrolimus inhibits the reaction [[the compound co-treated with IFNG protein] results in increased activity of CASP3 protein] (PMID 10205001)
- Tetrachlorodibenzodioxin inhibits the reaction [the compound results in increased activity of CASP3 protein] (PMID 12878042)
- [triptolide co-treated with the compound] results in increased expression of CASP3 protein modified form (PMID 30633930)
- Ursodeoxycholic Acid analog inhibits the reaction [[Galactosamine co-treated with the compound] results in increased activity of CASP3 protein] (PMID 21146893)
- zinc protoporphyrin inhibits the reaction [sesamol inhibits the reaction [the compound results in increased activity of CASP3 protein]] (PMID 30261164)
- GW 4064 inhibits the reaction [[triptolide co-treated with the compound] results in increased cleavage of CASP4 protein] (PMID 36328986)
- obeticholic acid inhibits the reaction [[triptolide co-treated with the compound] results in increased cleavage of CASP4 protein] (PMID 36328986)
- [triptolide co-treated with the compound] results in increased cleavage of CASP4 protein (PMID 36328986)
- [Galactosamine co-treated with the compound] results in increased activity of CASP7 protein (PMID 21146893)
- Ursodeoxycholic Acid analog inhibits the reaction [[Galactosamine co-treated with the compound] results in increased activity of CASP7 protein] (PMID 21146893)
- 3-(3-pyridinyl)-1-(4-pyridinyl)-2-propen-1-one inhibits the reaction [the compound results in increased cleavage of CASP8 protein] (PMID 30776389)
- [Acetylcysteine results in decreased abundance of Reactive Oxygen Species] inhibits the reaction [the compound promotes the reaction [Polystyrenes results in decreased expression of CASP8 mRNA]] (PMID 35833596)
- [Acetylcysteine results in decreased abundance of Reactive Oxygen Species] inhibits the reaction [the compound promotes the reaction [Polystyrenes results in decreased expression of CASP8 protein]] (PMID 35833596)
- [Acetylcysteine results in decreased abundance of Reactive Oxygen Species] inhibits the reaction [Polystyrenes promotes the reaction [the compound results in decreased expression of CASP8 mRNA]] (PMID 35833596)
- [Acetylcysteine results in decreased abundance of Reactive Oxygen Species] inhibits the reaction [Polystyrenes promotes the reaction [the compound results in decreased expression of CASP8 protein]] (PMID 35833596)
- baicalein inhibits the reaction [[the compound co-treated with Galactosamine] results in increased expression of CASP8 protein modified form] (PMID 20850421)
- dihydrotanshinone I inhibits the reaction [[the compound co-treated with benzyloxycarbonyl-valyl-alanyl-aspartic acid] results in decreased expression of CASP8 protein] (PMID 29496522)
- [Galactosamine co-treated with the compound] results in increased activity of CASP8 protein (PMID 21146893)
- [Galactosamine co-treated with the compound] results in increased cleavage of and results in increased activity of CASP8 protein (PMID 20558151)
- [Galactosamine co-treated with the compound] results in increased expression of CASP8 protein modified form (PMID 20558151)
- gentiopicroside inhibits the reaction [[Galactosamine co-treated with the compound] results in increased cleavage of and results in increased activity of CASP8 protein] (PMID 20558151)
- gentiopicroside inhibits the reaction [[Galactosamine co-treated with the compound] results in increased expression of CASP8 protein modified form] (PMID 20558151)
- Indirubin E804 inhibits the reaction [the compound results in increased expression of CASP8 mRNA] (PMID 23107598)
- liensinine inhibits the reaction [the compound results in increased cleavage of CASP8 protein] (PMID 38692452)
- [the compound co-treated with benzyloxycarbonyl-valyl-alanyl-aspartic acid] results in decreased expression of CASP8 protein (PMID 29496522)
- [the compound co-treated with Galactosamine] results in increased expression of CASP8 protein modified form (PMID 20850421)
- the compound inhibits the reaction [Indirubin E804 results in increased expression of CASP8 mRNA] (PMID 23107598)
- the compound promotes the reaction [Polystyrenes results in decreased expression of CASP8 mRNA] (PMID 35833596)
- the compound promotes the reaction [Polystyrenes results in decreased expression of CASP8 protein] (PMID 35833596)
- notoginsenoside R1 inhibits the reaction [the compound results in increased activity of CASP8 protein] (PMID 23170834)
- Polystyrenes promotes the reaction [the compound results in decreased expression of CASP8 mRNA] (PMID 35833596)
- Polystyrenes promotes the reaction [the compound results in decreased expression of CASP8 protein] (PMID 35833596)
- Silymarin inhibits the reaction [[the compound co-treated with Galactosamine] results in increased expression of CASP8 protein modified form] (PMID 20850421)
- [triptolide co-treated with the compound] results in increased expression of CASP8 protein modified form (PMID 30633930)
- Ursodeoxycholic Acid analog inhibits the reaction [[Galactosamine co-treated with the compound] results in increased activity of CASP8 protein] (PMID 21146893)
- [Galactosamine co-treated with the compound] results in increased cleavage of and results in increased activity of CASP9 protein (PMID 20558151)
- [Galactosamine co-treated with the compound] results in increased expression of CASP9 protein modified form (PMID 20558151)
- gentiopicroside inhibits the reaction [[Galactosamine co-treated with the compound] results in increased cleavage of and results in increased activity of CASP9 protein] (PMID 20558151)
- gentiopicroside inhibits the reaction [[Galactosamine co-treated with the compound] results in increased expression of CASP9 protein modified form] (PMID 20558151)
- liensinine inhibits the reaction [the compound results in increased cleavage of CASP9 protein] (PMID 38692452)
- notoginsenoside R1 inhibits the reaction [the compound results in increased activity of CASP9 protein] (PMID 23170834)
- sesamol inhibits the reaction [the compound results in increased activity of CASP9 protein] (PMID 30261164)
- zinc protoporphyrin inhibits the reaction [sesamol inhibits the reaction [the compound results in increased activity of CASP9 protein]] (PMID 30261164)
- 3,4-dihydroxybenzohydroxamic acid promotes the reaction [the compound results in increased expression of CAT mRNA] (PMID 25843059)
- 3-methyladenine inhibits the reaction [anemoside B4 inhibits the reaction [the compound results in decreased activity of CAT protein]] (PMID 34051206)
- 6-methyl-2-(phenylethynyl)pyridine inhibits the reaction [[the compound co-treated with Galactosamine] results in decreased activity of CAT protein] (PMID 19153979)
- 8-oxoberberine inhibits the reaction [[the compound co-treated with Galactosamine] results in decreased expression of CAT protein] (PMID 35691465)
- [Air Pollutants results in increased abundance of Particulate Matter] promotes the reaction [the compound results in increased expression of CAT protein] (PMID 35098763)
- [[Air Pollutants results in increased abundance of Particulate Matter] which co-treated with the compound] results in increased expression of CAT protein (PMID 35098763)
- anemoside B4 inhibits the reaction [the compound results in decreased activity of CAT protein] (PMID 34051206)
- Berberine inhibits the reaction [[the compound co-treated with Galactosamine] results in decreased expression of CAT protein] (PMID 35691465)
- Caffeine inhibits the reaction [[Galactosamine co-treated with the compound] results in decreased activity of CAT protein] (PMID 22154906)
- CAT protein inhibits the reaction [the compound results in increased degradation of NFKBIA protein] (PMID 11350798)
- Clozapine inhibits the reaction [the compound inhibits the reaction [Corticosterone results in increased activity of CAT protein]] (PMID 14730115)
- Dexamethasone inhibits the reaction [the compound results in decreased activity of CAT protein] (PMID 26363199, 37177863, 38511873)
- [Eicosapentaenoic Acid co-treated with the compound] results in increased expression of CAT mRNA (PMID 22169119)
- [Eicosapentaenoic Acid co-treated with procyanidin B3 co-treated with the compound] results in increased expression of CAT mRNA (PMID 22169119)
- epigallocatechin gallate inhibits the reaction [the compound results in decreased expression of CAT mRNA] (PMID 36056792)
- [Ethanol co-treated with the compound co-treated with Silymarin] results in decreased activity of CAT protein (PMID 37860953)
- [Ethanol co-treated with the compound] results in decreased activity of CAT protein (PMID 37860953)
- [Galactosamine co-treated with the compound] results in decreased activity of CAT protein (PMID 22154906)
- ganoderic acid A inhibits the reaction [the compound results in increased expression of CAT mRNA] (PMID 39111524)
- Hemin inhibits the reaction [[the compound co-treated with Galactosamine] results in decreased expression of CAT protein] (PMID 35691465)
- hibifolin inhibits the reaction [the compound results in decreased activity of CAT protein] (PMID 38511873)
- liensinine inhibits the reaction [the compound results in decreased expression of CAT protein] (PMID 38692452)
- [the compound co-treated with Galactosamine] results in decreased activity of CAT protein (PMID 19153979, 32453893)
- [the compound co-treated with Galactosamine] results in decreased expression of CAT protein (PMID 30236599, 35691465)
- [the compound co-treated with Methylene Chloride] results in increased activity of CAT protein (PMID 15563889)
- the compound inhibits the reaction [Corticosterone results in increased activity of CAT protein] (PMID 14730115)
- malvidin inhibits the reaction [the compound results in decreased activity of CAT protein] (PMID 38135199)
- methyldithiocarbamate promotes the reaction [the compound results in increased expression of CAT mRNA] (PMID 19339665)
- Oligopeptides inhibits the reaction [[Galactosamine co-treated with the compound] results in decreased activity of CAT protein] (PMID 22154906)
- palmatine inhibits the reaction [the compound results in decreased expression of CAT protein] (PMID 37815058)
- Plant Extracts inhibits the reaction [[the compound co-treated with Galactosamine] results in decreased expression of CAT protein] (PMID 30236599)
- Plant Extracts inhibits the reaction [the compound results in decreased activity of CAT protein] (PMID 28137607)
- Polystyrenes promotes the reaction [the compound results in decreased activity of CAT protein] (PMID 35833596)
- protocatechuic acid inhibits the reaction [the compound results in decreased expression of CAT protein] (PMID 36807594)
- Resveratrol inhibits the reaction [the compound results in increased activity of CAT protein] (PMID 23921197)
- Rutin inhibits the reaction [the compound results in decreased activity of CAT protein] (PMID 29743444)
- Saponins inhibits the reaction [the compound results in decreased activity of CAT protein] (PMID 26363199)
- Silymarin inhibits the reaction [[the compound co-treated with Galactosamine] results in decreased expression of CAT protein] (PMID 35691465)
- spinasterol inhibits the reaction [the compound results in increased activity of CAT protein] (PMID 36671029)
- stigmast-7-enol inhibits the reaction [the compound results in increased activity of CAT protein] (PMID 36671029)
- Sulpiride promotes the reaction [the compound inhibits the reaction [Corticosterone results in increased activity of CAT protein]] (PMID 14730115)
- TLR4 protein affects the reaction [the compound results in decreased activity of CAT protein] (PMID 37177863)
- TNFRSF1A protein affects the reaction [the compound results in decreased activity of CAT protein] (PMID 37177863)
- [TNFRSF1A protein co-treated with TLR4 protein] affects the reaction [the compound results in decreased activity of CAT protein] (PMID 37177863)
- Zinc Oxide promotes the reaction [the compound results in decreased activity of CAT protein] (PMID 31804693)
- zinc protoporphyrin inhibits the reaction [8-oxoberberine inhibits the reaction [[the compound co-treated with Galactosamine] results in decreased expression of CAT protein]] (PMID 35691465)
- CAV1 gene mutant form promotes the reaction [the compound results in increased expression of CYBB mRNA] (PMID 24835767)
- CAV1 protein inhibits the reaction [the compound results in increased expression of CYBB mRNA] (PMID 24835767)
- [Tetrachlorodibenzodioxin co-treated with the compound] results in increased methylation of CCDC137 gene (PMID 21212295)
- 2'-hydroxyflavanone inhibits the reaction [the compound results in increased secretion of CCL11 protein] (PMID 32800949)
- bardoxolone methyl inhibits the reaction [the compound results in increased expression of and results in increased secretion of CCL11 protein] (PMID 26918785)
- the compound results in increased expression of and results in increased secretion of CCL11 protein (PMID 26918785)
- (+)-JQ1 compound inhibits the reaction [the compound results in increased expression of CCL12 mRNA] (PMID 25890327, 26582142)
- Resveratrol inhibits the reaction [the compound results in increased secretion of CCL12 protein] (PMID 22118570)
- Tetrachlorodibenzodioxin inhibits the reaction [the compound results in increased expression of CCL18 mRNA] (PMID 23999131)
- 17-hydroxy-4,7,10,13,15,19-docosahexaenoic acid inhibits the reaction [the compound results in increased secretion of CCL2 protein] (PMID 21724996)
- 2-(2-amino-3-methoxyphenyl)-4H-1-benzopyran-4-one inhibits the reaction [the compound results in increased expression of CCL2 mRNA] (PMID 20712904)
- 2-(3-benzoyl)-4-hydroxy-1,1-dioxo-2H-1,2-benzothiazine-2-yl-1-phenylethanone inhibits the reaction [the compound results in increased expression of CCL2 mRNA] (PMID 27523796)
- [2,4,5,2',4',5'-hexachlorobiphenyl co-treated with PCB 180 co-treated with 2,4,5,2',5'-pentachlorobiphenyl] inhibits the reaction [the compound results in increased expression of CCL2 mRNA] (PMID 26141388)
- [2,4,5,2',4',5'-hexachlorobiphenyl co-treated with PCB 180 co-treated with 2,4,5,2',5'-pentachlorobiphenyl] inhibits the reaction [the compound results in increased secretion of CCL2 protein] (PMID 26141388)
- [2,4,5,2',4',5'-hexachlorobiphenyl co-treated with PCB 180] inhibits the reaction [the compound results in increased expression of CCL2 mRNA] (PMID 26141388)
- [2,4,5,2',4',5'-hexachlorobiphenyl co-treated with PCB 180] inhibits the reaction [the compound results in increased secretion of CCL2 protein] (PMID 26141388)
- 2,4,5,2',4',5'-hexachlorobiphenyl inhibits the reaction [the compound results in increased expression of CCL2 mRNA] (PMID 26141388)
- 2,4,5,2',4',5'-hexachlorobiphenyl inhibits the reaction [the compound results in increased secretion of CCL2 protein] (PMID 26141388)
- [2,4,5,2',5'-pentachlorobiphenyl co-treated with 2,4,5,2',4',5'-hexachlorobiphenyl] inhibits the reaction [the compound results in increased expression of CCL2 mRNA] (PMID 26141388)
- [2,4,5,2',5'-pentachlorobiphenyl co-treated with 2,4,5,2',4',5'-hexachlorobiphenyl] inhibits the reaction [the compound results in increased secretion of CCL2 protein] (PMID 26141388)
- [2,4,5,2',5'-pentachlorobiphenyl co-treated with PCB 180] inhibits the reaction [the compound results in increased expression of CCL2 mRNA] (PMID 26141388)
- [2,4,5,2',5'-pentachlorobiphenyl co-treated with PCB 180] inhibits the reaction [the compound results in increased secretion of CCL2 protein] (PMID 26141388)
- 2-(4-morpholinyl)-8-phenyl-4H-1-benzopyran-4-one inhibits the reaction [cobaltiprotoporphyrin inhibits the reaction [the compound results in increased expression of CCL2 mRNA]] (PMID 25171655)
- 2-(4-morpholinyl)-8-phenyl-4H-1-benzopyran-4-one inhibits the reaction [the compound results in increased expression of CCL2 mRNA] (PMID 19293636, 22225513)
- 2'-hydroxyflavanone inhibits the reaction [the compound results in increased secretion of CCL2 protein] (PMID 32800949)
- 3,4-dihydroxybenzohydroxamic acid inhibits the reaction [the compound results in increased expression of CCL2 mRNA] (PMID 25843059)
- 3-(4-methylphenylsulfonyl)-2-propenenitrile inhibits the reaction [the compound results in increased expression of CCL2 mRNA] (PMID 22225513)
- 4-hydroxyisoleucine inhibits the reaction [the compound results in increased secretion of CCL2 protein] (PMID 33298044)
- 8-oxoberberine inhibits the reaction [[the compound co-treated with Galactosamine] results in increased expression of CCL2 protein] (PMID 35691465)
- AICA ribonucleotide inhibits the reaction [the compound results in increased expression of CCL2 mRNA] (PMID 24465016)
- alpha-cyano-(3,4-dihydroxy)-N-benzylcinnamide inhibits the reaction [the compound results in increased expression of CCL2 mRNA] (PMID 22225513)
- astragalin inhibits the reaction [the compound results in increased expression of CCL2 mRNA] (PMID 22210036)
- bardoxolone methyl inhibits the reaction [the compound results in increased expression of and results in increased secretion of CCL2 protein] (PMID 26918785)
- Berberine inhibits the reaction [[the compound co-treated with Galactosamine] results in increased expression of CCL2 protein] (PMID 35691465)
- bisphenol A promotes the reaction [[the compound co-treated with IFNG protein] results in increased expression of and results in increased secretion of CCL2 protein] (PMID 29718165)
- bisphenol A promotes the reaction [[the compound co-treated with IFNG protein] results in increased expression of CCL2 mRNA] (PMID 29718165)
- caffeic acid inhibits the reaction [the compound results in increased secretion of CCL2 protein] (PMID 31306686)
- Carbenoxolone inhibits the reaction [the compound results in increased expression of CCL2 mRNA] (PMID 27523796)
- Cathelicidins inhibits the reaction [[Shiga Toxin 2 co-treated with the compound] results in increased expression of CCL2 mRNA] (PMID 21731756)
- Chlorogenic Acid inhibits the reaction [the compound results in increased secretion of CCL2 protein] (PMID 31306686)
- coagulin-L inhibits the reaction [the compound results in increased expression of CCL2 protein] (PMID 27568862)
- cobaltiprotoporphyrin inhibits the reaction [the compound results in increased expression of CCL2 mRNA] (PMID 25171655)
- cordycepin inhibits the reaction [the compound results in increased expression of CCL2 mRNA] (PMID 21607289, 28962083)
- cordycepin inhibits the reaction [the compound results in increased secretion of CCL2 protein] (PMID 28962083)
- CP 105696 inhibits the reaction [the compound results in increased expression of CCL2 protein] (PMID 19880577)
- Curcumin inhibits the reaction [the compound results in increased expression of CCL2] (PMID 39586379)
- Curcumin inhibits the reaction [the compound results in increased expression of CCL2 mRNA] (PMID 20712904)
- cyclohexyl carbamic acid 3'-carbamoylbiphenyl-3-yl ester affects the reaction [the compound results in increased expression of CCL2 mRNA] (PMID 31121907)
- DCB-SLE1 inhibits the reaction [the compound results in increased expression of and results in increased secretion of CCL2 protein] (PMID 21677146)
- Dexamethasone inhibits the reaction [the compound results in increased expression of CCL2 protein] (PMID 27568862, 33140555)
- Diethylhexyl Phthalate promotes the reaction [[the compound co-treated with IFNG protein] results in increased expression of CCL2 mRNA] (PMID 29718165)
- dimemorfan inhibits the reaction [the compound results in increased expression of CCL2 protein] (PMID 18500357)
- Dipyridamole inhibits the reaction [the compound results in increased secretion of CCL2 protein] (PMID 16765938)
- dorsomorphin inhibits the reaction [AICA ribonucleotide inhibits the reaction [the compound results in increased expression of CCL2 mRNA]] (PMID 24465016)
- Estradiol inhibits the reaction [[the compound co-treated with IFNG protein] results in increased expression of and results in increased secretion of CCL2 protein] (PMID 29718165)
- ethyl 6-(N-(2-chloro-4-fluorophenyl)sulfamoyl)cyclohex-1-ene-1-carboxylate inhibits the reaction [the compound results in increased expression of CCL2 mRNA] (PMID 23958496)
- FAAH protein affects the reaction [the compound results in increased expression of CCL2 mRNA] (PMID 31121907)
- Fenofibrate inhibits the reaction [the compound results in increased expression of CCL2 mRNA] (PMID 16306350)
- Fenofibrate inhibits the reaction [the compound results in increased secretion of CCL2 protein] (PMID 15968640)
- ferulic acid inhibits the reaction [the compound results in increased expression of CCL2 protein] (PMID 33140555)
- fidarestat inhibits the reaction [the compound results in increased expression of CCL2 mRNA] (PMID 22253906)
- fidarestat inhibits the reaction [the compound results in increased expression of CCL2 protein] (PMID 22253906)
- [Galactosamine co-treated with the compound] results in increased expression of CCL2 mRNA (PMID 21146893)
- [Galactosamine co-treated with the compound] results in increased secretion of CCL2 protein (PMID 21146893)
- Gallic Acid inhibits the reaction [the compound results in increased secretion of CCL2 protein] (PMID 31306686)
- Gentamicins promotes the reaction [the compound results in increased expression of CCL2 mRNA] (PMID 17442725)
- Gentamicins promotes the reaction [the compound results in increased expression of CCL2 protein] (PMID 17442725)
- GSR protein affects the reaction [the compound results in increased expression of CCL2 mRNA] (PMID 37510359)
- Hemin inhibits the reaction [[the compound co-treated with Galactosamine] results in increased expression of CCL2 protein] (PMID 35691465)
- IFNB1 protein affects the reaction [the compound results in increased expression of CCL2 mRNA] (PMID 18323514)
- IL10 protein inhibits the reaction [[Silicon Dioxide co-treated with the compound] results in increased secretion of CCL2 protein] (PMID 22273745)
- IL6 protein affects the reaction [the compound results in increased secretion of CCL2 protein] (PMID 15804595)
- (+)-JQ1 compound inhibits the reaction [the compound results in increased expression of CCL2 mRNA] (PMID 25890327, 26582142)
- jujuboside A affects the reaction [[Midazolam co-treated with the compound] affects the expression of CCL2 mRNA] (PMID 37330271)
- jujuboside A inhibits the reaction [the compound results in increased expression of CCL2 mRNA] (PMID 37330271)
- kaempferol inhibits the reaction [the compound results in increased secretion of CCL2 protein] (PMID 31306686)
- Latex promotes the reaction [the compound results in increased expression of CCL2 protein] (PMID 18938192)
- LCN2 protein inhibits the reaction [the compound results in increased expression of CCL2 mRNA] (PMID 18292240)
- [the compound co-treated with Galactosamine] results in increased expression of CCL2 protein (PMID 35691465)
- [the compound co-treated with IFNG protein] results in increased expression of and results in increased secretion of CCL2 protein (PMID 29718165)
- [the compound co-treated with IFNG protein] results in increased expression of CCL2 mRNA (PMID 29718165)
- the compound promotes the reaction [RELA protein binds to CCL2 promoter] (PMID 21138578)
- the compound results in increased expression of and results in increased secretion of CCL2 protein (PMID 21677146, 26918785)
- luteolin 3'-glucuronide inhibits the reaction [the compound results in increased expression of CCL2 mRNA] (PMID 27170112)
- luteolin-7-O-glucuronide inhibits the reaction [the compound results in increased expression of CCL2 mRNA] (PMID 27170112)
- Melatonin inhibits the reaction [the compound results in increased expression of CCL2 mRNA] (PMID 22225513)
- Melatonin inhibits the reaction [the compound results in increased expression of CCL2 protein] (PMID 22225513)
- MGLL protein affects the reaction [the compound affects the secretion of CCL2 protein] (PMID 30301768)
- [Midazolam co-treated with the compound] affects the expression of CCL2 mRNA (PMID 37330271)
- MJN110 affects the reaction [the compound affects the secretion of CCL2 protein] (PMID 30301768)

Compound: Lipopolysaccharides (MeSH D008070)
